# WTIP (WT1 interacting protein)

Organism: Homo sapiens
Source: CollecTRI2
Regulator class: transcription cofactor
Content: signed links from curated resources and from text mining of abstracts (ExTRI2); counts in brackets are statements of an increase or a decrease

Activated targets (2):
- FOXO3 (forkhead box O3): ExTRI2 (2 up, 0 down); PMID 34930905
- YAP1 (Yes1 associated transcriptional regulator): ExTRI2; PMID 33108271

Repressed targets (6):
- AREG (amphiregulin): ExTRI2; PMID 14736876
- CCND1 (cyclin D1): ExTRI2; PMID 30690883
- CDKN1A (cyclin dependent kinase inhibitor 1A): ExTRI2; PMID 30690883
- CDKN1B (cyclin dependent kinase inhibitor 1B): ExTRI2; PMID 30690883
- FOXO1 (forkhead box O1): ExTRI2; PMID 30690883
- WT1 (WT1 transcription factor): ExTRI2 (0 up, 2 down); PMID 20086015, 15798086

Targets with no sign in the literature, given a negative sign by the database's default rules (1):
- RBBP7 (RB binding protein 7, chromatin remodeling factor): ExTRI2; PMID 15798086
